COG3: pathway-derived functional interactions
Reactome functional interaction network. Organism: Homo sapiens.

COG3 is acted on by [activation] RAB33B, RAB43.
COG3 is functionally linked, without direction, to [same complex, shared input] ANK1, ANK2, ANK3, ARCN1, ARFRP1, ARL1, BET1, BET1L, CD55, CD59, COPA, COPB1, COPB2, COPE, COPG1, COPG2, COPZ1, COPZ2, CUX1, FOLR1, GCC1, GCC2, GOLGA1, GOLGA2, GOLGA4, GOLGA5, GOLGB1, GOLIM4, GORASP1, GOSR1, GOSR2, INS, KDELR1, RAB1B, RAB30, RAB36, RAB39A, RAB41, RAB6A, RGP1, RIC1, SNAP29, SPTA1, SPTAN1, SPTB, SPTBN1, SPTBN2, SPTBN4, SPTBN5, STX16, STX5, STX6, SYS1, TMED10, TMED2, TMED3, TMED7, TMED9, TMEM115, TMF1, USO1, VAMP4, VPS45, VPS51, VPS52, VPS53, VPS54, VTI1A, YKT6.
COG3 is functionally linked, without direction, to [same complex] COG1, COG2, COG4, COG5, COG6, COG7, COG8.
COG3 is functionally linked, without direction, to [shared input] ACTR10, ACTR1A, CAPZA1, CAPZA2, CAPZA3, CAPZB, DCTN1, DCTN2, DCTN3, DCTN4, DCTN5, DCTN6, DYNC1H1, DYNC1I1, DYNC1I2, DYNC1LI1, DYNC1LI2, DYNLL1, DYNLL2.